Relations of Homo sapiens ACTR2 in Comparative Toxicogenomics Database, through Pathway Commons
Pathway Commons computed the links between genes from records about chemicals. Many just mean that two genes share a chemical or a treatment in the cited papers.

ACTR2 has its expression controlled by INS [PMID 28628672].
ACTR2 is affected by 2-methylcholine [PMID 21179406]; 3-isobutyl-1-methyl-7H-xanthine [PMID 28628672]; 4,4'-sulfonyldiphenol [PMID 34186270]; Bisphenol B [PMID 34186270]; Resveratrol [PMID 23557933]; Vincristine [PMID 23649840]; aflatoxin B1 [PMID 27153756]; all-trans-retinoic acid [PMID 33167477]; bisphenol A [PMID 33376534, 35999755, 37567409]; bisphenol F [PMID 28628672, 34186270]; cadmium atom [PMID 24284285]; chloropicrin [PMID 26352163]; cobalt dichloride [PMID 19376846]; dexamethasone [PMID 28628672]; geldanamycin [PMID 26705709]; indometacin [PMID 28628672]; ivermectin [PMID 32959892]; methotrexate [PMID 25339124]; nickel atom [PMID 24768652, 25583101]; ozone [PMID 35430440]; polychlorobiphenyl [PMID 21334430]; potassium dichromate [PMID 23718831]; theophylline [PMID 16083514]; thimerosal [PMID 27188386]; trichostatin A [PMID 24935251].
ACTR2 is affected by uranium atom [PMID 15672453]; valproic acid [PMID 29154799].